Organism: Homo sapiens

Regulation collected from pathway and interaction resources:
- AR (Androgen receptor) regulates transcription of [this gene product] [HTRIdb; PMID 20610535]
- FOXP3 (Forkhead box protein P3) regulates transcription of [this gene product] [HTRIdb; PMID 20554955]
- Binding partners, no direction known: YWHAZ [HINT, IntAct; PMID 33961781, 35271311]

Intercellular roles and location: intracellular

Target: FAM53B
Identifier: Q14153
Protein name: Protein FAM53B